# MM 42842
KEGG compound C20928

[Properties]
  Formula: C13H22N4O9S
  Exact mass: 410.1107
  Mol weight: 410.40

[Pathways]
  Monobactam biosynthesis (map00261)
  Biosynthesis of secondary metabolites (map01110)

[Cross-references]
  CAS: 113784-28-4
  PubChem: 254741391
